A KEGG ortholog group

[Functional classification]
KEGG Orthology (KO) > Brite Hierarchies > Protein families: signaling and cellular processes > Transporters
Enzymes > 2. Transferases > 2.1  Transferring one-carbon groups > 2.1.3  Carboxy- and carbamoyltransferases > 2.1.3.10  malonyl-S-ACP:biotin-protein carboxyltransferase
Transporters > Other transporters > Primary active transporters

This ortholog is malonyl-S-ACP:biotin-protein carboxyltransferase subunit MadD.
KEGG ortholog K20511
Symbol: madD
EC: 2.1.3.10

[Cross-references]
TC: 3.B.1.1.4

[References]
Berg M et al. Sequence of a gene cluster from Malonomonas rubra encoding components of the malonate decarboxylase Na+ pump and evidence for their function. Eur J Biochem 245:103-15 (1997) PMID:9128730
